Pathway: protoporphyrin-IX biosynthesis
Organism: Francisella tularensis subsp. tularensis (strain SCHU S4 / Schu 4)

Class: Porphyrin-containing compound metabolism

Sub-pathway: 5-aminolevulinate from L-glutamyl-tRNA(Glu)
Step 1 of 2: Glutamyl-tRNA reductase, gene hemA (FTT_0167), UniProt Q5NIA9, EC 1.2.1.70
  (S)-4-amino-5-oxopentanoate + tRNA(Glu) + NADP(+) = L-glutamyl-tRNA(Glu) + NADPH + H(+) [RHEA:12344]
  Evidence for the pathway: by sequence model
Step 2 of 2: Glutamate-1-semialdehyde 2,1-aminomutase, gene hemL (FTT_0927), UniProt Q5NGB9, EC 5.4.3.8
  (S)-4-amino-5-oxopentanoate = 5-aminolevulinate [RHEA:14265]
  Cofactors: pyridoxal 5'-phosphate
  Location: Cytoplasm
  Evidence for the pathway: by sequence model

Sub-pathway: coproporphyrinogen-III from 5-aminolevulinate
Step 2 of 4: Porphobilinogen deaminase, gene hemC (FTT_0259), UniProt Q5NI31, EC 2.5.1.61
  4 porphobilinogen + H2O = hydroxymethylbilane + 4 NH4(+) [RHEA:13185]
  Cofactors: dipyrromethane
  Evidence for the pathway: by sequence model
Step 4 of 4: Uroporphyrinogen decarboxylase, gene hemE (FTT_0047), UniProt Q5NIM0, EC 4.1.1.37
  uroporphyrinogen III + 4 H(+) = coproporphyrinogen III + 4 CO2 [RHEA:19865]
  Location: Cytoplasm
  Function: Catalyzes the decarboxylation of four acetate groups of uroporphyrinogen-III to yield coproporphyrinogen-III.
  Evidence for the pathway: by sequence model

Sub-pathway: protoporphyrinogen-IX from coproporphyrinogen-III (O2 route)
Step 1 of 1: Oxygen-dependent coproporphyrinogen-III oxidase, gene hemF (FTT_1063), UniProt Q5NFZ8, EC 1.3.3.3
  coproporphyrinogen III + O2 + 2 H(+) = protoporphyrinogen IX + 2 CO2 + 2 H2O [RHEA:18257]
  Cofactors: a divalent metal cation
  Location: Cytoplasm
  Function: Involved in the heme biosynthesis. Catalyzes the aerobic oxidative decarboxylation of propionate groups of rings A and B of coproporphyrinogen-III to yield the vinyl groups in protoporphyrinogen-IX.
  Evidence for the pathway: by sequence model
